Regulator: DACH1 (dachshund family transcription factor 1)
Species: Homo sapiens
Database: CollecTRI2
Regulator class: DNA-binding transcription factor
Content: signed links from curated resources and from text mining of abstracts (ExTRI2); counts in brackets are statements of an increase or a decrease

Activated targets (11):
- CDKN1B (cyclin dependent kinase inhibitor 1B): ExTRI2 (2 up, 1 down); PMID 20869363, 22902925, 22405764, 12130660
- CXCL12 (C-X-C motif chemokine ligand 12): ExTRI2 (2 up, 0 down); PMID 36511182, 28779009
- DCTN6 (dynactin subunit 6): ExTRI2 (2 up, 0 down); PMID 22902925, 22405764
- GATA3 (GATA binding protein 3): ExTRI2; PMID 30554919
- KRT5 (keratin 5): ExTRI2; PMID 30554919
- MADCAM1 (mucosal vascular addressin cell adhesion molecule 1): ExTRI2; PMID 36045707
- PAX3 (paired box 3): ExTRI2; PMID 15245757
- POU5F1 (POU class 5 homeobox 1): ExTRI2; PMID 22405764
- RAD51 (RAD51 recombinase): ExTRI2; PMID 23798621
- SYNPO (synaptopodin): ExTRI2; PMID 29498212
- TP53 (tumor protein p53): ExTRI2 (3 up, 0 down); PMID 29333942, 27888806

Repressed targets (38):
- TNFSF11 (TNF superfamily member 11): ExTRI2, TRRUST, CytReg (1 up, 8 down); PMID 17891780
- MMP9 (matrix metallopeptidase 9): ExTRI2 (0 up, 4 down); PMID 34772908
- CDH1 (cadherin 1): ExTRI2 (2 up, 1 down); PMID 25775416
- HNF4A (hepatocyte nuclear factor 4 alpha): ExTRI2; PMID 24149323
- KLF4 (KLF transcription factor 4): ExTRI2, NTNU Curated (1 up, 2 down); PMID 20937839, 22405764
- PROM1 (prominin 1): ExTRI2; PMID 21750150
- PRDX3 (peroxiredoxin 3): ExTRI2 (0 up, 3 down); PMID 26810067
- KLF5 (KLF transcription factor 5): ExTRI2; PMID 35022570
- IL6 (interleukin 6): ExTRI2; PMID 25769723
- ATF6 (activating transcription factor 6): ExTRI2 (0 up, 4 down); PMID 27239042, 30504459
- JUN (Jun proto-oncogene, AP-1 transcription factor subunit): ExTRI2 (0 up, 7 down); PMID 17182846, 31215145
- CYP11B2 (cytochrome P450 family 11 subfamily B member 2): ExTRI2; PMID 25776071
- SNAI1 (snail family transcriptional repressor 1): ExTRI2; PMID 25775416
- NANOG (Nanog homeobox): ExTRI2, NTNU Curated (0 up, 3 down); PMID 20937839
- CXCL5 (C-X-C motif chemokine ligand 5): ExTRI2; PMID 25788272
- CXCL8 (C-X-C motif chemokine ligand 8): ExTRI2 (0 up, 4 down); PMID 29636079, 18467491, 36511182, 25769723
- PLAT (plasminogen activator, tissue type): ExTRI2 (0 up, 2 down); PMID 30504459
- FOS (Fos proto-oncogene, AP-1 transcription factor subunit): ExTRI2, TRRUST, NTNU Curated (0 up, 3 down); PMID 17182846
- STMN1 (stathmin 1): ExTRI2; PMID 17182846
- MYC (MYC proto-oncogene, bHLH transcription factor): ExTRI2; PMID 24149323
- S100A8 (S100 calcium binding protein A8): ExTRI2; PMID 38093319
- CCNA2 (cyclin A2): ExTRI2; PMID 17182846
- CDKN1A (cyclin dependent kinase inhibitor 1A): ExTRI2 (2 up, 4 down); PMID 23798621, 22405764, 23787902, 22902925, 27888806
- FGF2 (fibroblast growth factor 2): ExTRI2 (0 up, 2 down); PMID 21750150
- ATP2A2 (ATPase sarcoplasmic/endoplasmic reticulum Ca2+ transporting 2): ExTRI2 (0 up, 3 down); PMID 31446800
- CTNNB1 (catenin beta 1): ExTRI2 (0 up, 2 down); PMID 25940701, 36176913
- SMAD4 (SMAD family member 4): ExTRI2; PMID 33746597
- SOX2 (SRY-box transcription factor 2): ExTRI2, NTNU Curated (1 up, 4 down); PMID 23492369, 22405764, 20937839
- ESR1 (estrogen receptor 1): ExTRI2; PMID 19605405
- CXCL1 (C-X-C motif chemokine ligand 1): ExTRI2 (0 up, 5 down); PMID 31998654, 29900050
- CCND1 (cyclin D1): ExTRI2 (2 up, 7 down); PMID 16980615, 25322986, 24149323, 31998654, 27888806, 19502783, 25653720
- NES (nestin): ExTRI2; PMID 21750150
- PAK3 (p21 (RAC1) activated kinase 3): ExTRI2; PMID 17182846
- NOTCH1 (notch receptor 1): ExTRI2 (1 up, 1 down); PMID 31215145, 30554919
- IGF1 (insulin like growth factor 1): ExTRI2; PMID 37243970
- SOD2 (superoxide dismutase 2): ExTRI2; PMID 34668131
- TGFB1 (transforming growth factor beta 1): ExTRI2; PMID 30554919
- BCL2L11 (BCL2 like 11): ExTRI2 (0 up, 2 down); PMID 36754276

Targets with no sign in the literature, given a negative sign by the database's default rules (8):
- CXCL10 (C-X-C motif chemokine ligand 10): ExTRI2; PMID 36511182
- FGF8 (fibroblast growth factor 8): ExTRI2; PMID 9408977
- HOTAIR (HOX transcript antisense RNA): ExTRI2; PMID 30720199
- HOXA9 (homeobox A9): ExTRI2; PMID 22960594, 22902925
- LIN28A (lin-28 RNA binding posttranscriptional regulator A): ExTRI2, NTNU Curated; PMID 20937839
- LIN28B (lin-28 RNA binding posttranscriptional regulator B): NTNU Curated; PMID 20937839
- PELP1 (proline, glutamate and leucine rich protein 1): ExTRI2, TRRUST; PMID 19605405
- SOCS3 (suppressor of cytokine signaling 3): ExTRI2; PMID 34044846
